Lsg1: innate immunity interactions
Curated in InnateDB. Organism: Mus musculus.

- Lsg1 interacts with Irf8 (physical association; Lsg1 dna). chromatin immunoprecipitation array, macrophage, ascites, PMID 21731497